Organism: Francisella tularensis subsp. novicida (strain ATCC 15482 / CCUG 33449 / U112)

Member: Pyridoxal 5'-phosphate synthase subunit PdxS, gene pdxS (FTN_0601), UniProt A0Q5I1, EC 4.3.3.6
  aldehydo-D-ribose 5-phosphate + D-glyceraldehyde 3-phosphate + L-glutamine = pyridoxal 5'-phosphate + L-glutamate + phosphate + 3 H2O + H(+) [RHEA:31507]
  Function: Catalyzes the formation of pyridoxal 5'-phosphate from ribose 5-phosphate (RBP), glyceraldehyde 3-phosphate (G3P) and ammonia. The ammonia is provided by the PdxT subunit. Can also use ribulose 5-phosphate and dihydroxyacetone phosphate as substrates, resulting from enzyme-catalyzed isomerization of RBP and G3P, respectively.
  Evidence for the pathway: by sequence model
Member: Pyridoxal 5'-phosphate synthase subunit PdxT, gene pdxT (FTN_0602), UniProt A0Q5I2, EC 4.3.3.6, 3.5.1.2
  aldehydo-D-ribose 5-phosphate + D-glyceraldehyde 3-phosphate + L-glutamine = pyridoxal 5'-phosphate + L-glutamate + phosphate + 3 H2O + H(+) [RHEA:31507]
  L-glutamine + H2O = L-glutamate + NH4(+) [RHEA:15889]
  Function: Catalyzes the hydrolysis of glutamine to glutamate and ammonia as part of the biosynthesis of pyridoxal 5'-phosphate. The resulting ammonia molecule is channeled to the active site of PdxS.
  Evidence for the pathway: by sequence model

Pathway: pyridoxal 5'-phosphate biosynthesis (cofactor biosynthesis) in Francisella tularensis subsp. novicida (strain ATCC 15482 / CCUG 33449 / U112).
